EC 1.14.13.53: 4'-methoxyisoflavone 2'-hydroxylase (BRENDA)
Reaction: formononetin + NADPH + H+ + O2 = 2'-Hydroxyformononetin + NADP+ + H2O
Class: Oxidoreductases > Acting on paired donors, with incorporation or reduction of molecular oxygen > With NADH or NADPH as one donor, and incorporation of one atom of oxygen into the other donor
Synonyms: isoflavone 2'-hydroxylase, isoflavone 2'-monooxygenase